Reaction: reduced [flavodoxin] (MNXM1090175) + 2-C-methyl-D-erythritol 2,4-cyclic diphosphate (MNXM1168) = oxidized [flavodoxin] (MNXM1090176) + (2E)-4-hydroxy-3-methylbut-2-enyl diphosphate (MNXM1370498) + H2O (WATER)
Not balanced or not checked.
Compounds:
- reduced [flavodoxin] (MNXM1090175; rheaG:10622)
- 2-C-methyl-D-erythritol 2,4-cyclic diphosphate (MNXM1168; chebi:58483), C5H10O9P2, charge -2, SMILES C[C@@]1(CO)OP(=O)([O-])OP(=O)([O-])OC[C@H]1O
- oxidized [flavodoxin] (MNXM1090176; rheaG:10623)
- (2E)-4-hydroxy-3-methylbut-2-enyl diphosphate (MNXM1370498; chebi:128753), C5H9O8P2, charge -3, SMILES C/C(=C\COP(=O)([O-])OP(=O)([O-])[O-])CO
- H2O (WATER; mnx:WATER), H2O, charge 0, SMILES [H]O[H]

The same reaction in each source database:
- Rhea: (2E)-4-hydroxy-3-methylbut-2-enyl diphosphate + oxidized [flavodoxin] + H2O + 2 H(+) = 2-C-methyl-D-erythritol 2,4-cyclic diphosphate + reduced [flavodoxin]

Names: (E)-4-hydroxy-3-methylbut-2-enyl-diphosphate synthase (flavodoxin)
EC numbers: 1.17.7.3 ((E)-4-hydroxy-3-methylbut-2-enyl-diphosphate synthase (flavodoxin))
Source identifiers: Rhea 43604
MetaNetX MNXR168366
